Reaction: 7 diphosphate + all-trans-decaprenyl diphosphate + 3 H(+) = farnesyl diphosphate + 7 isopentenyl diphosphate
Mass and charge balanced.
Compounds:
- diphosphate (MNXM11; chebi:33019), HO7P2, charge -3, SMILES [H]OP(=O)([O-])OP(=O)([O-])[O-]
- all-trans-decaprenyl diphosphate (MNXM1371339; chebi:60721), C50H81O7P2, charge -3, SMILES CC(C)=CCC/C(C)=C/CC/C(C)=C/CC/C(C)=C/CC/C(C)=C/CC/C(C)=C/CC/C(C)=C/CC/C(C)=C/CC/C(C)=C/CC/C(C)=C/COP(=O)([O-])OP(=O)([O-])[O-]
- H(+) (MNXM1; mnx:PROTON), H, charge 1, SMILES [H+]
- farnesyl diphosphate (MNXM1363834; chebi:50277), C15H28O7P2, charge 0, SMILES CC(C)=CCCC(C)=CCCC(C)=CCOP(=O)(O)OP(=O)(O)O
- isopentenyl diphosphate (MNXM83; chebi:128769), C5H9O7P2, charge -3, SMILES C=C(C)CCOP(=O)([O-])OP(=O)([O-])[O-]

The same reaction in each source database:
- BiGG: 7 Diphosphate + All trans Decaprenyl diphosphate = Farnesyl diphosphate + 7 Isopentenyl diphosphate

Names: Decaprenyl synthase; all-trans-decaprenyl-diphosphate synthase
EC numbers: 2.5.1.91 (all-trans-decaprenyl-diphosphate synthase)
Source identifiers: BiGG DPPS
MetaNetX MNXR198574
